An enzyme class
Reactions measured:
- dTDP-2-deoxy-beta-L-fucose + Rhodosaminyl-aklavinone <-> dTDP + 2-Deoxy-fucosyl-rhodosaminyl-aklavinone
- dTDP-beta-L-daunosamine + Rhodosaminyl-aklavinone <-> dTDP + Daunosaminyl-rhodosaminyl-aklavinone
- dTDP-2-deoxy-beta-L-fucose + Idarubicin <-> dTDP + 2-Deoxy-fucosyl-idarubicin

EC 2.4.1.327, aclacinomycin-T 2-deoxy-L-fucose transferase (SABIO-RK enzyme)
Class: Transferases > Glycosyltransferases > Hexosyltransferases